# IRX3 (iroquois homeobox 3)

Organism: Homo sapiens
Source: CollecTRI
Content: signed transcription factor to target gene interactions collected from curated and text-mined resources

Activated targets (1):
- GJA5 (gap junction protein alpha 5): ExTRI, NTNU curated; PMID 21825130

Repressed targets (1):
- GJA1 (gap junction protein alpha 1): ExTRI, GOA, NTNU curated, SIGNOR; PMID 21825130

Targets with no sign in the literature, counted as activated by default (1):
- KCND2 (potassium voltage-gated channel subfamily D member 2): ExTRI; PMID 18815185
